Carbon Monoxide Signaling: Examining Its Engagement with Various Molecular Targets in the Context of Binding Affinity, Concentration, and Biologic Response
Carbon Monoxide Signaling: Examining Its Engagement with Various Molecular Targets in the Context of Binding Affinity, Concentration, and Biologic Response. Zhengnan Yuan, et al. Pharmacol Rev. 2022 Jul;74(3):825-875. PMC9553107, F26

Possible molecular mechanisms for the actions of CO and CORM-2 on ion channels. CO released from CORM-2 binds to heme-containing ion channels through two possible mechanisms: 1) direct binding to the heme prosthetic group in the ion channel and 2) binding to the free heme first before engaging the ion channel. CO binding modulates the function of ion channel; CO inhibits COX, thus increasing intracellular ROS production, which acts on redox-sensitive ion channels; CO interacts with NOS, thus affecting NO production, leading to direct modulation of NO-sensitive ion channels or through a second messenger pathway to regulate ion channels; CORM-2 itself exhibits CO-independent activities on ion channels as well.
